Organism: Homo sapiens

Regulation collected from pathway and interaction resources:
CREB1 (Cyclic AMP-responsive element-binding protein 1) induces transcription of [this gene product] [TransmiR; PMID 26472185]
ETS1 (Protein C-ets-1) represses transcription of [this gene product] [TransmiR; PMID 25159093]
MYCN (N-myc proto-oncogene protein) induces transcription of [this gene product] [TransmiR; PMID 27167114]
SP1 (Transcription factor Sp1) induces transcription of [this gene product] [TransmiR; PMID 25728840]
TCF3 (Transcription factor E2-alpha) induces transcription of [this gene product] [TransmiR; PMID 24454819]
TP53 (Cellular tumor antigen p53) induces transcription of [this gene product] [TransmiR; PMID 24256616]

Target: hsa-miR-320a-3p
Identifier: MIMAT0000510